Reaction: unknown isoflavone (MNXM722384) = dalnigrein 7-O-beta-D-apiofuranosyl-(1-6)-beta-D-glucopyranoside (MNXM8516)
Not balanced or not checked.

The same reaction in each source database:
- ModelSEED: unknown isoflavone = 7-beta-D-apiofuranosyl-(1->6)-beta-D-glucopyranosyloxy) isoflavonoid

Names: RXN-9166.c

Source identifiers: ModelSEED rxn25410
MetaNetX MNXR177432
